TBX5
Type: protein
Organism: Homo sapiens
Identifier: Q99593
Protein name: T-box transcription factor TBX5

Curated causal relations that act on it:
NKX2-5 (Homeobox protein Nkx-2.5) increases the expression of TBX5 by transcriptional regulation (indirect).
  Evidence (PMID 15095414): Mutation at the potential TBE-B and -C sites, and at the GC box and NKX2.5 sites significantly decreased luciferase activity, suggesting that the GC box and the potential TBE-B, -C, and NKX2.5 sites are functionally important for the activation of the promoter function.